Curated chemical-gene interactions, Comparative Toxicogenomics Database
Organism: Rattus norvegicus

Effects on cell and tissue processes:
- the compound inhibits the reaction [Protons inhibits the reaction [Sodium Fluoride results in increased activation of adenylate cyclase activity]], in Brain, Subcellular Fractions (PMID 6094742)

Compound: cis-vaccenic acid (MeSH C065593)
